A glycan

[Properties]
* Mass: 1434.3 (Ser)
* Composition: (Gal)2 (GalNAc)3 (Kdn)2 (Ser)1

This glycan is (Gal)2 (GalNAc)3 (Kdn)2 (Ser)1.
KEGG glycan G04466

[Cross-references]
* CCSD
* GlyTouCan: G38728EG
* JCGGDB: JCGG-STR030523
